Paper: PMC7065246
Pathway figure: Molecular Basis for Spirocycle Formation in the Paraherquamide Biosynthetic Pathway
